Text mining of the figure suggests these Homo sapiens genes: PRKCG, PTGS1, TPH2, GABRB2, GNG13, OXT, CAMK4, NPR1, EGFR, EGF

Caption: 5-HT, produced by TPH2, regulates the serotonergic synapse pathway (a) and oxytocin signalling pathway (b) in the hypothalamus
Paper: Genome-wide association and transcriptome studies identify candidate genes and pathways for feed conversion ratio in pigs. Yuanxin Miao, et al. BMC Genomics. 2021;22:294. PMC8063444, F5
Pathway figure: 5-HT, produced by TPH2, regulates the serotonergic synapse pathway (a) and oxytocin signalling pathway (b) in the hypothalamus
